ST3GAL5, ST3 beta-galactoside alpha-2,3-sialyltransferase 5 (Macaca mulatta)

Lipid-related gene in the LIPID MAPS Proteome Database (LMP014913). Gene ID 696842. UniProt F7A1D7.

Alternate names: lactosylceramide alpha-2,3-sialyltransferase;
Map Location: chromosome:13
KEGG pathways: Glycosphingolipid biosynthesis - ganglio series; Glycosphingolipid biosynthesis, ganglio series, LacCer => GT3; Metabolic pathways
GO function: lactosylceramide alpha-2,3-sialyltransferase activity (IEA)
GO process: protein glycosylation (IEA)
GO component: integral component of Golgi membrane (IEA)
Domains: Glycosyl transferase, family 29; Sialyltransferase